Pathway figure: Schematic representation of the main metabolic pathways involved in MG production and elimination
Paper: Methylglyoxal, the dark side of glycolysis. Igor Allaman, et al. Front Neurosci. 2015;9:23. PMC4321437, F2

Caption: Schematic representation of the main metabolic pathways involved in MG production and elimination. (A) MG is formed mainly by the fragmentation of the glycolytic intermediates glyceraldehyde-3-phosphate (Glyceraldehyde-3P) and dihydroxyacetone phosphate (DHAP), but also from the metabolism of lipids and proteins (B). Phosphofructokinase-1 (PFK) is the rate-limiting step of glycolysis and thus constitutes an important regulatory site, one of its most potent allosteric activators being Fructose-2,6-bisphosphate (Fructose-2,6-P2). Fructose-2,6-P2 levels are controlled by the enzyme 6-phosphofructose-2-kinase/fructose-2,6-bisphosphatase (Pfkfb) which is most abundantly expressed in astrocytes compared to neurons (Herrero-Mendez et al., ). (C) MG is detoxified principally via the glyoxalase system which consists of the enzymes Glyoxalase-1 (Glo-1) and Glyoxalase-2 (Glo-2). The first step in MG detoxification requires its spontaneous reaction with reduced glutathione (GSH) to form a hemithioacetal which is used as a substrate by Glo-1 to form S-Lactoylglutathione. Glo-2 then catalyzes the transformation of S-Lactoylglutathione into D-Lactate, recycling GSH in the process. (D) The pentose phosphate pathway is linked to MG detoxification via the formation of NADPH which is required for the recycling of GSH from its oxidized form (GSSG) via the action of glutathione reductase (GR). Reproduced with permission from Bélanger et al. ().
